Organism: Homo sapiens

Regulation collected from pathway and interaction resources:
Signalling regulators without a cited paper, each activates [this gene product]: CCNT1, CCNT2, CDK9, CTDP1, STK17A [Wang]
Signalling regulators without a cited paper, each acts on [this gene product]: CDK2 [HPRD, PhosphoSite, iPTMnet, phosphoELM]
Phosphorylation at Thr157 by CDK2 [PhosphoSite]
Binding partners, no direction known: NELFB [HINT, Wang; PMID 12612062, 26496610, 33961781]; NELFCD [HINT, HPRD, IntAct, Wang; PMID 12612062, 27282391, 30135580, 33961781, 34762484, 36869814, 38401543, 20211142, 25416956, 32296183]; NELFE [HINT, Wang; PMID 12612062, 26496610, 33961781]; POLR2A [HINT, Wang; PMID 12612062, 26496610]; POLR2B [HINT, Wang; PMID 26496610, 35271311]; POLR2C [HINT, Wang; PMID 18562274, 26496610]

Intercellular roles and location: intracellular

Target: NELFA
Identifier: Q9H3P2
Protein name: Negative elongation factor A